Aflatoxin B1 metabolism
Organism: Homo sapiens. WikiPathways WP699.
Classified as: xenobiotic metabolic pathway; aflatoxin metabolic pathway; cancer; cellular detoxification pathway

Aflatoxins are naturally occurring mycotoxins that are produced by many species of Aspergillus, a fungus, most notably Aspergillus flavus and Aspergillus parasiticus. After entering the body, aflatoxins are metabolized by the liver to a reactive intermediate, aflatoxin M 1 , an epoxide. Aflatoxin B1 is considered the most toxic and is produced by both Aspergillus flavus and Aspergillus parasiticus.

Source: Wikipedia

Proteins on this pathway have targeted assays available via the CPTAC Assay Portal

Steps of the pathway (the order is not curated; it follows the arrows of the diagram):
1. aflatoxin B1 leads to Aflatoxin Q1 (promoted by CYP3A4)
2. aflatoxin B1 leads to Aflatoxin M1 (promoted by CYP1A2)
3. aflatoxin B1 leads to Aflatoxin-endo-B1-8,9-epoxide (promoted by CYP1A2)
4. aflatoxin B1 leads to Aflatoxin B1 exo-8,9-epoxide (promoted by CYP1A2:CYP2A13:CYP3A4 complex; PMID 16815959, 16385575)
5. Aflatoxin M1 leads to Aflatoxin M1 epoxide (promoted by CYP2A13; PMID 16815959, 16385575)
6. Aflatoxin B1 exo-8,9-epoxide leads to Aflatoxin B1 exo-8,9-epoxide-GSH (promoted by GSTT1:GSTM1 complex)
7. Aflatoxin B1 exo-8,9-epoxide leads to DNA adducts (dashed line)
8. Aflatoxin B1 exo-8,9-epoxide leads to Aflatoxin B1 8,9-dihydrodiol (promoted by EPHX1)
9. Aflatoxin B1 8,9-dihydrodiol <-> Aflatoxin B1 dialdehyde
10. Aflatoxin B1 dialdehyde leads to Aflatoxin B1 C6-monoaldehyde (promoted by AKR7A2:AKR7A3 complex)
11. Aflatoxin B1 dialdehyde leads to Aflatoxin B1 C8-monoaldehyde (promoted by AKR7A2:AKR7A3 complex)
12. Aflatoxin B1 C6-monoaldehyde leads to Aflatoxin B1 C6-monoalcohol
13. Aflatoxin B1 C6-monoalcohol leads to Aflatoxin B1-6,8-dialcohol
14. Aflatoxin B1 C8-monoaldehyde leads to Aflatoxin B1 C8-monoalcohol
15. Aflatoxin B1 C8-monoalcohol leads to Aflatoxin B1-6,8-dialcohol

Gene products (8): AKR7A2, CYP1A2, AKR7A3, GSTT1, GSTM1, CYP2A13, EPHX1, CYP3A4

Small molecules: Aflatoxin B1 C8-monoalcohol, Aflatoxin-endo-B1-8,9-epoxide, Aflatoxin B1 exo-8,9-epoxide-GSH (PubChem-compound 5486953), Aflatoxin B1-6,8-dialcohol (PubChem-compound 53297445), Aflatoxin B1 8,9-dihydrodiol (CHEBI:53106), Aflatoxin B1 dialdehyde (CHEBI:53107), aflatoxin B1 (HMDB0006552), Aflatoxin B1 exo-8,9-epoxide (HMDB0006558), Aflatoxin M1 (PubChem-compound 15558498), Aflatoxin B1 C8-monoaldehyde, Aflatoxin M1 epoxide, Aflatoxin B1 C6-monoalcohol, Aflatoxin Q1 (PubChem-compound 104757), Aflatoxin B1 C6-monoaldehyde

Diagram labels: nonenzymatic; nonenzymatic (pH-dependent)
References:
- Guengerich FP (2006) Cytochrome P450s and other enzymes in drug metabolism and toxicity. AAPS J. PMID 16584116
- Guengerich FP et al. (2001) Reduction of aflatoxin B1 dialdehyde by rat and human aldo-keto reductases. Chem Res Toxicol. PMID 11409944
- Kensler TW et al. (2003) Translational strategies for cancer prevention in liver. Nat Rev Cancer. PMID 12724730
- Guengerich FP et al. (2002) Reaction of aflatoxin B(1) oxidation products with lysine. Chem Res Toxicol. PMID 12067245
- Barski OA et al. (2008) The aldo-keto reductase superfamily and its role in drug metabolism and detoxification. Drug Metab Rev. PMID 18949601
- Jin Y et al. (2007) Aldo-keto reductases and bioactivation/detoxication. Annu Rev Pharmacol Toxicol. PMID 16970545
- Tiemersma EW et al. (2001) Role of genetic polymorphism of glutathione-S-transferase T1 and microsomal epoxide hydrolase in aflatoxin-associated hepatocellular carcinoma. Cancer Epidemiol Biomarkers Prev. PMID 11440964
- He XY et al. (2006) Efficient activation of aflatoxin B1 by cytochrome P450 2A13, an enzyme predominantly expressed in human respiratory tract. Int J Cancer. PMID 16385575
- Stewart RK et al. (1999) Glutathione S-transferase-catalyzed conjugation of bioactivated aflatoxin B(1) in human lung: differential cellular distribution and lack of significance of the GSTM1 genetic polymorphism. Carcinogenesis. PMID 10506113
- Zhu LR et al. (2006) CYP2A13 in human respiratory tissues and lung cancers: an immunohistochemical study with a new peptide-specific antibody. Drug Metab Dispos. PMID 16815959